Organism: Homo sapiens

Receptors in cell-cell communication lists:
NECTIN4 (Nectin-4): listed by CellCall (via LIANA), CellChatDB (via LIANA), CellChatDB v2, CellPhoneDB (via LIANA), CellPhoneDB v5, Cellinker (via LIANA), ConnectomeDB2025, HPMR (via LIANA), LIANA consensus, NicheNet v1, NicheNet v2, connectomeDB2020; NECTIN signalling; cell-cell contact; Adhesion by Nectin; adhesion-adhesion; plasma membrane; secreted ligand; predicted; PMID 23027581, 22902367, 11544254, 12011057
CD96 (T-cell surface protein tactile): listed by CellChatDB (via LIANA), CellPhoneDB (via LIANA), Cellinker (via LIANA), ConnectomeDB2025, ICELLNET (via LIANA), ICELLNET v2, LIANA consensus, NicheNet v2, OmniPath ligrecextra, connectomeDB2020; Checkpoint: Nectin; plasma membrane ligand; PMID 26927206, 30759143, 17971293, 23027581
CADM3 (Cell adhesion molecule 3): listed by CellChatDB (via LIANA), CellChatDB v2, CellPhoneDB v5, Cellinker (via LIANA), ConnectomeDB2025, NicheNet v1, NicheNet v2, connectomeDB2020; NECTIN signalling; cell-cell contact; Adhesion by Nectin; adhesion-adhesion; plasma membrane; secreted ligand; inferred from the human pair; predicted; PMID 23027581, 15741237
NECTIN3 (Nectin-3): listed by CellCall (via LIANA), CellChatDB (via LIANA), CellPhoneDB v5, ConnectomeDB2025, LRdb, NicheNet v1, NicheNet v2, connectomeDB2020; Adhesion by Nectin; adhesion-adhesion; plasma membrane; secreted ligand; predicted; PMID 12740392, 11544254, 12011057
[this ligand] (Nectin-1): listed by ConnectomeDB2025, NicheNet v1, NicheNet v2, connectomeDB2020; plasma membrane; secreted ligand; PMID 11544254, 12011057
FGFR1 (Fibroblast growth factor receptor 1): listed by Cellinker (via LIANA), ConnectomeDB2025, NicheNet v2; inferred from the human pair; PMID 22955284
PRNP (Alternative prion protein): listed by NicheNet v1; predicted

Ligand: NECTIN1
Protein name: Nectin-1